Organism: Homo sapiens
Source: HGNC, mainclass

Members (5):
1. DYSF, FER1L5, FER1L6, MYOF, OTOF

Category: Ferlin family